Compound: Lipomycin
KEGG compound C15842
Also called: alpha-Lipomycin

[Properties]
Formula: C32H45NO9
Exact mass: 587.3094
Mol weight: 587.701
Sequence: 0 Isk  1 Mtd  2 Mtd  3 Mad  4 Mad  5 Mad  6 Man  7 Man  8 Glu
Type: PKNRP
Organism: Streptomyces aureofaciens
Gene: 0-1 lipPks1 [UP:Q30CS2]; 2-3 lipPks2 [UP:Q30CS1]; 4-5 lipPks3 [UP:Q30CS0]; 6-7 lipPks4 [UP:Q30CR9]; 8 lipNrps [UP:Q30CS3]

[Cross-references]
PubChem: 47205163
ChEBI: 80123
NIKKAJI: J11.200C
